Organism: Escherichia coli O111:H-

Member: UDP-glucose 6-dehydrogenase, gene ugd, UniProt Q04872, EC 1.1.1.22
  UDP-alpha-D-glucose + 2 NAD(+) + H2O = UDP-alpha-D-glucuronate + 2 NADH + 3 H(+) [RHEA:23596]
Member: Chain length determinant protein, gene wzzB, UniProt Q05032
  Location: Cell inner membrane; Multi-pass membrane protein
  Function: Confers a modal distribution of chain length on the O-antigen component of lipopolysaccharide (LPS). Gives rise to a reduced number of short chain molecules and increases in numbers of longer molecules, with a modal value of 13 (in strain O111/M92) and of 17 (in strain K12).

Pathway: lipopolysaccharide biosynthesis (bacterial outer membrane biogenesis) in Escherichia coli O111:H-.
